# Mofebutazone (INN)
KEGG drug D07262
Also called: Monazone (TN)

[Properties]
* Formula: C13H16N2O2
* Exact mass: 232.1212
* Mol weight: 232.28

[Efficacy]
* Analgesic, Anti-inflammatory, Antipyretic

[Interactions]
* Drug interaction

[Class]
* Anti-inflammatory
* DG01504  Nonsteroidal anti-inflammatory drug (NSAID)
* DG01947  Anti-inflammatory drug, pyrazolone
* DG01949  Anti-inflammatory drug, phenylbutazone

[Classification]
* Anatomical Therapeutic Chemical (ATC) classification > M MUSCULO-SKELETAL SYSTEM > M01 ANTIINFLAMMATORY AND ANTIRHEUMATIC PRODUCTS > M01A ANTIINFLAMMATORY AND ANTIRHEUMATIC PRODUCTS, NON-STEROIDS > M01AA Butylpyrazolidines > M01AA02 Mofebutazone
* Anatomical Therapeutic Chemical (ATC) classification > M MUSCULO-SKELETAL SYSTEM > M02 TOPICAL PRODUCTS FOR JOINT AND MUSCULAR PAIN > M02A TOPICAL PRODUCTS FOR JOINT AND MUSCULAR PAIN > M02AA Antiinflammatory preparations, non-steroids for topical use > M02AA02 Mofebutazone
* Drug groups > Anti-inflammatory > DG01504  Nonsteroidal anti-inflammatory drug (NSAID) > DG01947  Anti-inflammatory drug, pyrazolone > DG01949  Anti-inflammatory drug, phenylbutazone

[Comment]
* Pyrazolone derivative, phenylbutazone type
* ATC code: M01AA02 M02AA02

[Cross-references]
* CAS: 2210-63-1
* PubChem: 51091600
* LigandBox: D07262
* NIKKAJI: J7.362H
